Organism: Candida glabrata CBS138
Source: YEASTRACT+
Targets: 72 genes: 67 with DNA binding evidence, 13 with expression evidence, 8 with both
Sign: positive means that the factor raises the gene's expression

ChIP (direct evidence; PMID 33036991). Strain HTUDELTA. Condition: YNB pH 2.0. Genes bound (5):
CAGL0C03069g, CAGL0G03157g, CAGL0I04752g, CAGL0J06226g, OPI3

ChIP (direct evidence; PMID 27242683). Strain CBS138. Condition: Salt excess. Genes bound (62):
ADH6, CAGL0A03608g, CAGL0C02519g, CAGL0C02893g, CAGL0C02937g, CAGL0C03784g, CAGL0C03828g, CAGL0D00682g, CAGL0D02134g, CAGL0D02150g, CAGL0D05544g, CAGL0D05566g, CAGL0E06116g, CAGL0F06061g, CAGL0F06127g, CAGL0G01804g, CAGL0G01826g, CAGL0G04895g, CAGL0G07645g, CAGL0G07667g, CAGL0G08019g, CAGL0H00704g, CAGL0H00803g, CAGL0H00825g, CAGL0H04499g,
CAGL0H04521g, CAGL0H09768g, CAGL0I00484g, CAGL0I02574g, ATP3, CAGL0I06787g, CAGL0I06809g, CAGL0J03960g, CAGL0J04004g, CAGL0J04554g, CAGL0J08800g, CAGL0J08822g, CAGL0J09922g, CAGL0K03003g, CAGL0K05071g, CAGL0K05093g, CAGL0K07205g, CAGL0K08294g, CAGL0L02431g, CAGL0L02453g, CAGL0L06072g, CAGL0L09911g, TEC1, SPT7, CAGL0M02541g,
PDR12, CAGL0M11660g, FCY2, GPD2, HLP, HXT5, PDX3, RHO4, ROM2, STR3, YPS10, YPS11

Microarray analysis - wt vs TF mutant (indirect evidence; PMID 27242683). Strain CBS138. Condition: Salt excess. Genes negatively regulated (8):
CAGL0A03608g, CAGL0C03740g, CAGL0H00825g, CAGL0I09086g, CAGL0L02453g, EPA12, EPA15, EPA2

RT-PCR - wt vs TF mutant (indirect evidence; PMID 33036991). Strain HTUDELTA. Condition: YNB pH 2.0. Genes positively regulated (5):
CAGL0C03069g, CAGL0G03157g, CAGL0I04752g, CAGL0J06226g, OPI3

RT-PCR - wt vs TF mutant (indirect evidence; PMID 33036991). Strain HTUDELTA. Condition: YNB pH 5.5. Genes positively regulated (5):
CAGL0C03069g, CAGL0G03157g, CAGL0I04752g, CAGL0J06226g, OPI3

Regulon: YAP6 regulon
Systematic name: CAGL0M08800g
